Reaction: (S)-lactate + NADP(+) = H(+) + pyruvate + NADPH
Mass and charge balanced.
Compounds:
- (S)-lactate (MNXM1371363; chebi:16651), C3H5O3, charge -1, SMILES C[C@H](O)C(=O)[O-]
- NADP(+) (MNXM5; chebi:58349), C21H25N7O17P3, charge -3, SMILES NC(=O)C1=CC=C[N+]([C@@H]2O[C@H](COP(=O)([O-])OP(=O)([O-])OC[C@H]3O[C@@H](N4C=NC5=C4N=CN=C5N)[C@H](OP(=O)([O-])[O-])[C@@H]3O)[C@@H](O)[C@H]2O)=C1
- H(+) (MNXM1; mnx:PROTON), H, charge 1, SMILES [H+]
- pyruvate (MNXM23; chebi:15361), C3H3O3, charge -1, SMILES CC(=O)C(=O)[O-]
- NADPH (MNXM738702; chebi:57783), C21H26N7O17P3, charge -4, SMILES NC(=O)C1=CN([C@@H]2O[C@H](COP(=O)([O-])OP(=O)([O-])OC[C@H]3O[C@@H](N4C=NC5=C4N=CN=C5N)[C@H](OP(=O)([O-])[O-])[C@@H]3O)[C@@H](O)[C@H]2O)C=CC1

The same reaction in each source database:
- SABIO-RK: Pyruvate + H+ + NADPH = NADP+ + L-Lactate

Names: alcohol dehydrogenase; L-lactate dehydrogenase; malate dehydrogenase (oxaloacetate-decarboxylating) (NADP(+))
EC numbers: 1.1.1.1 (alcohol dehydrogenase); 1.1.1.27 (L-lactate dehydrogenase); 1.1.1.40 (malate dehydrogenase (oxaloacetate-decarboxylating) (NADP(+)))
Source identifiers: SABIO-RK 10181
MetaNetX MNXR129497
